Drug: Evobrutinib (USAN/INN)
KEGG drug D12467

Properties:
Formula: C25H27N5O2
Exact mass: 429.2165
Mol weight: 429.51

Efficacy:
Anti-inflammatory disease, Bruton's tyrosine kinase inhibitor

Targets:
BTK

Pathways of the targets:
NF-kappa B signaling pathway (hsa04064)
Osteoclast differentiation (hsa04380)
B cell receptor signaling pathway (hsa04662)

Class:
Antineoplastic
DG01918  Tyrosine kinase inhibitor
DG02022  BTK inhibitor

Classification:
Drug groups > Antineoplastic > DG01918  Tyrosine kinase inhibitor > DG02022  BTK inhibitor
Target-based classification of drugs > Protein kinases > Non-receptor tyrosine kinases > TEC family > BTK

Comment:
Treatment of multiple sclerosis, systemic lupus erythematosus and rheumatoid arthritis

Cross-references:
CAS: 1415823-73-2
PubChem: 497620880
PDB-CCD: MZJ[PDBj]
